a ganglioside Ac-O-8-GD2 = a ganglioside Ac-O-9-GD2
Rhea reaction RHEA:79647

Left side:
- a ganglioside Ac-O-8-GD2 [N-acetyl-β-D-galactosaminyl-(1→4)-[α-N-acetyl-8-O-acetylneuraminosyl-(2→8)-α-N-acetylneuraminosyl-(2→3)]-β-D-galactosyl-(1→4)-β-D-glucosyl-(1↔1)-ceramide(2−)]: CHEBI:230516; formula C48H74N4O35R2, charge -2; SMILES [1*][C@@H](O)[C@H](CO[C@@H]1O[C@H](CO)[C@@H](O[C@@H]2O[C@H](CO)[C@H](O[C@@H]3O[C@H](CO)[C@H](O)[C@H](O)[C@H]3NC(C)=O)[C@H](O[C@]3(C(=O)[O-])C[C@H](O)[C@@H](NC(C)=O)[C@H]([C@H](O)[C@@H](CO)O[C@]4(C(=O)[O-])C[C@H](O)[C@@H](NC(C)=O)[C@H]([C@H](O)[C@@H](CO)OC(C)=O)O4)O3)[C@H]2O)[C@H](O)[C@H]1O)NC([2*])=O
Right side:
- a ganglioside Ac-O-9-GD2 [N-acetyl-β-D-galactosaminyl-(1→4)-(α-N-acetyl-9-O-acetylneuraminosyl-(2→8)-α-N-acetylneuraminosyl-(2→3))-β-D-galactosyl-(1→4)-β-D-glucosyl-(1↔1)-ceramide(2−)]: CHEBI:230467; formula C48H74N4O35R2, charge -2; SMILES [1*][C@@H](O)[C@H](CO[C@@H]1O[C@H](CO)[C@@H](O[C@@H]2O[C@H](CO)[C@H](O[C@@H]3O[C@H](CO)[C@H](O)[C@H](O)[C@H]3NC(C)=O)[C@H](O[C@]3(C(=O)[O-])C[C@H](O)[C@@H](NC(C)=O)[C@H]([C@H](O)[C@@H](CO)O[C@]4(C(=O)[O-])C[C@H](O)[C@@H](NC(C)=O)[C@H]([C@H](O)[C@H](O)COC(C)=O)O4)O3)[C@H]2O)[C@H](O)[C@H]1O)NC([2*])=O
Reaction SMILES (left to right): [1*][C@@H](O)[C@H](CO[C@@H]1O[C@H](CO)[C@@H](O[C@@H]2O[C@H](CO)[C@H](O[C@@H]3O[C@H](CO)[C@H](O)[C@H](O)[C@H]3NC(C)=O)[C@H](O[C@]3(C(=O)[O-])C[C@H](O)[C@@H](NC(C)=O)[C@]([H])([C@H](O)[C@@H](CO)O[C@]4(C(=O)[O-])C[C@H](O)[C@@H](NC(C)=O)[C@]([H])([C@H](O)[C@@H](CO)OC(C)=O)O4)O3)[C@H]2O)[C@H](O)[C@H]1O)NC([2*])=O>>[1*][C@@H](O)[C@H](CO[C@@H]1O[C@H](CO)[C@@H](O[C@@H]2O[C@H](CO)[C@H](O[C@@H]3O[C@H](CO)[C@H](O)[C@H](O)[C@H]3NC(C)=O)[C@H](O[C@]3(C(=O)[O-])C[C@H](O)[C@@H](NC(C)=O)[C@]([H])([C@H](O)[C@@H](CO)O[C@]4(C(=O)[O-])C[C@H](O)[C@@H](NC(C)=O)[C@]([H])([C@H](O)[C@H](O)COC(C)=O)O4)O3)[C@H]2O)[C@H](O)[C@H]1O)NC([2*])=O
Status: preliminary, chemically balanced.
Comment: This reaction can occur spontaneously
General form of 1 reaction(s):
- a ganglioside Ac-O-8-GD2(d18:1(4E)) = a ganglioside Ac-O-9-GD2(d18:1(4E)) (RHEA:79719)
